Organism: Homo sapiens
Source: miRTarBase
Content: experimentally tested microRNA to target interactions; genes are those of the organism named

Weak evidence from HITS-CLIP, PMID 19536157 (8):
IL6R C1QTNF3 GPR183 ZNF24 TMEM174 SLC22A3 KRTAP6-1 LIPG

Weak evidence from HITS-CLIP, PMID 23313552 (6):
- AAR2 (AAR2 splicing factor)
- CAMKK2 (calcium/calmodulin dependent protein kinase kinase 2)
- NUDT16 (nudix hydrolase 16)
- TM4SF1 (transmembrane 4 L six family member 1)
- TMED10 (transmembrane p24 trafficking protein 10)
- TUFT1 (tuftelin 1)

Weak evidence from HITS-CLIP, PMID 23706177 (1):
- MBNL1 (muscleblind like splicing regulator 1)

Weak evidence from HITS-CLIP, PMID 23824327 (11):
ATXN7L3B, CEP57L1, CFAP97D1, H2BC26, IFT46, MELK, MVB12B, PARP2, TNFRSF13C, TOR1B, ZBTB8B

Weak evidence from HITS-CLIP, PMID 28735896 (2):
- ARHGAP35 (Rho GTPase activating protein 35)
- LIF (LIF interleukin 6 family cytokine)

Weak evidence from PAR-CLIP, PMID 20371350 (7):
ENTR1, MTRNR2L1, MTRNR2L11, PRMT6, PTGES3L, ZCCHC3, ZXDA

Weak evidence from PAR-CLIP, PMID 21572407 (6):
EPHA7, ETNK1, PGAM4, SACK1F, TMEM81, YIPF6

Weak evidence from PAR-CLIP, PMID 22012620 (2):
ESYT2, TBL1X

Weak evidence from PAR-CLIP, PMID 22100165 (2):
- BCAS1 (brain enriched myelin associated protein 1)
- ILDR1 (immunoglobulin like domain containing receptor 1)

Weak evidence from PAR-CLIP, PMID 22291592 (1):
- RPS15A (ribosomal protein S15a)

Weak evidence from PAR-CLIP, PMID 23446348 (6):
GIGYF1 HSF5 KBTBD8 MFSD8 MTRNR2L7 RTN4

Weak evidence from PAR-CLIP, PMID 23592263 (26):
JMY PEDS1 ARL5B ZXDB ILRUN ADRB1 MATR3 LYN TASOR2 PEX10 NDUFS1 MCFD2 PEDS1-UBE2V1 GTPBP2 SNRPD3 DDB1 HNRNPA1 CCDC117 KIF2C INTS2 INSIG1 ZNF845 UBE2V1 CERS2 HOXA3
EDEM1

Weak evidence from PAR-CLIP, PMID 24398324 (2):
ANKRD11, TXNIP

Weak evidence from PAR-CLIP, PMID 26701625 (10):
RMND5A SESN1 RPL41 SSR1 UBE2D3 EIF4H RPL7L1 ARL17B TPM3 COLCA1

Weak evidence from PAR-CLIP, PMID 27292025 (2):
PCF11, STK25

microRNA: hsa-miR-4330
